Kinetic measurements of one enzymatic reaction
Homo sapiens: ketohexokinase (EC 2.7.1.3), KHK (P50053). Source: Properties of normal and mutant recombinant human ketohexokinases and implications for the pathogenesis of essential fructosuria (PMID 12941785).
  - forward direction; rate law Michaelis-Menten; recombinant; pH 7, 25 °C; Km(D-Ribose) 0.201 ± 0.0085 M, concentration(ATP) 0.005 M, kcat 1.55 ± 0.07 s^-1
  - forward direction; rate law Michaelis-Menten; recombinant; pH 7, 25 °C; kcat 8.2 ± 0.6 s^-1, concentration(ATP) 0.005 M, Km(D-Ribose) 0.434 ± 0.062 M

Reaction: ATP + D-Ribose <-> ADP + D-Ribose 1-phosphate (SABIO-RK)